Coronatine biosynthesis in Pseudomonas savastanoi pv. glycinea (Pseudomonas syringae pv. glycinea)

Class: Phytotoxin biosynthesis

Member: Coronafacic acid dehydratase, gene cfa2, UniProt P72238, EC 4.2.1.-
